FANCE (Homo sapiens): relations recorded in Comparative Toxicogenomics Database
This database curates links between chemicals and genes. Its gene-to-gene pairs are inferred by rule, often only because both genes are linked to the same chemical, so the cited papers may not show a direct effect.

FANCE has its expression controlled by TGFB1 [PMID 30165855].
FANCE is affected by 17beta-estradiol [PMID 30165855]; FR900359 [PMID 37730182]; N(alpha)-methyl-L-tryptophan [PMID 31054353]; S-(1,2-dichlorovinyl)-L-cysteine [PMID 35811015]; benzo[a]pyrene [PMID 27901495]; bisphenol A [PMID 29275510, 33243503]; caffeine [PMID 35688186]; calcitriol [PMID 21592394]; copper(II) sulfate [PMID 19549813]; coumarin [PMID 35688186]; cyclosporin A [PMID 20106945, 25562108]; diazinon [PMID 22964155]; ethyl methanesulfonate [PMID 23649840]; hydrogen peroxide [PMID 20044591]; isobutanol [PMID 29432896]; lipopolysaccharide [PMID 35811015]; palbociclib [PMID 28620137]; paracetamol [PMID 29067470, 33387578]; rotenone [PMID 18191903]; sunitinib [PMID 31533062]; temozolomide [PMID 31758290]; testosterone [PMID 21592394]; tris(2-butoxyethyl) phosphate [PMID 29024780]; valproic acid [PMID 29154799].